PLX-4720
Type: synthetic organic

Targets:
B-Raf proto-oncogene, serine/threonine kinase [BRAF] (inhibitor, inhibition; pKd 6.5; human; PMID 22037378)
B-Raf proto-oncogene, serine/threonine kinase [BRAF] (inhibitor, inhibition; pIC50 6.8; human; PMID 18287029)
kinase insert domain receptor [KDR] (inhibitor, inhibition; pKi 8.1; human; PMID 12538485)